A lipid-related gene of Homo sapiens (LIPID MAPS Proteome Database).

EC Number: 1.17.99.3
Summary: The product of this gene belongs to the acyl-CoA oxidase family. It encodes the branched-chain acyl-CoA oxidase which is involved in the degradation of long branched fatty acids and bile acid intermediates in peroxisomes. Deficiency of this enzyme results in the accumulation of branched fatty acids and bile acid intermediates, and may lead to Zellweger syndrome, severe mental retardation, and death in children. [provided by RefSeq, Mar 2009]
Catalytic Activity: (25R)-3-alpha,7-alpha,12-alpha-trihydroxy-5- beta-cholestan-26-oyl-CoA + H(2)O + acceptor = (24R,25R)-3- alpha,7-alpha,12-alpha,24-tetrahydroxy-5-beta-cholestan-26-oyl-CoA + reduced acceptor.
Cofactor: Name=FAD; Xref=ChEBI
Function: Oxidizes the CoA esters of the bile acid intermediates di- and tri-hydroxycholestanoic acids.
Similarity: Belongs to the acyl-CoA oxidase family.
Subcellular Location: Peroxisome.
Subunit: Heterodimer.
Tissue Specificity: Present in all tissues tested: heart, brain, placenta, lung, liver, skeletal muscle, kidney and pancreas. Most abundant in heart, liver and kidney.
KEGG pathways: PPAR signaling pathway; Peroxisome; Primary bile acid biosynthesis
BioCyc pathways: bile acid biosynthesis, neutral pathway
GO function: 3alpha,7alpha,12alpha-trihydroxy-5beta-cholestanoyl-CoA 24-hydroxylase activity (IEA); acyl-CoA dehydrogenase activity (IEA); acyl-CoA oxidase activity (TAS); flavin adenine dinucleotide binding (IEA); pristanoyl-CoA oxidase activity (TAS); receptor binding (IPI)
GO process: bile acid biosynthetic process (TAS); bile acid metabolic process (TAS); cellular lipid metabolic process (TAS); fatty acid beta-oxidation using acyl-CoA oxidase (TAS); small molecule metabolic process (TAS)
GO component: peroxisomal matrix (TAS); peroxisome (IDA)
Domains: Acyl-CoA dehydrogenase/oxidase C-terminal; Acyl-CoA dehydrogenase/oxidase, N-terminal; Acyl-CoA dehydrogenase/oxidase, N-terminal and middle domain; Acyl-CoA oxidase; Acyl-CoA oxidase, C-terminal; Acyl-CoA oxidase/dehydrogenase, central domain; Acyl-coenzyme A oxidase, N-terminal

The entry described above is ACOX2, acyl-CoA oxidase 2, branched chain (Homo sapiens).